GA41 (cpd28972) in ModelSEED biochemistry

formula C19H23O5, charge -1, mass 396.436; SMILES C=C1C[C@]23C[C@H]1CC[C@H]2[C@@]12CC[C@H](O)[C@@](C)(C(=O)O1)[C@H]2[C@@H]3C(=O)[O-]; InChIKey RSQSQJNRHICNNH-NFMPGMCNSA-M

Synonyms: (1R,2R,5R,8R,9S,10R,11S,12S)-12-hydroxy-11-methyl-6-methylidene-16-oxo-15-oxapentacyclo[9.3.2.1(5,8).0(1,10).0(2,8)]heptadecane-9-carboxylate; (1S,2S,4aR,4bR,7R,9aR,10S,10aR)-2-hydroxy-1-methyl-8-methylidene-13-oxododecahydro-4a,1-(epoxymethano)-7,9a-methanobenzo[a]azulene-10-carboxylate; 2beta-hydroxy-1beta-methyl-8-methylidene-13-oxo-4a,1alpha-epoxymethano-4aalpha,4bbeta-gibbane-10beta-carboxylate; GA4(1-); gibberellin A41

ChEBI 73251

Formed in:
- O2 + 2-Oxoglutarate + gibberellin A9 => CO2 + Succinate + GA41 (rxn56641)
Consumed in:
- S-Adenosyl-L-methionine + GA41 <=> S-Adenosyl-homocysteine + O-methyl gibberellin A4 (rxn50467)